Pathway: chorismate biosynthesis
Organism: Stenotrophomonas maltophilia (strain R551-3)

Class: Metabolic intermediate biosynthesis

Sub-pathway: chorismate from D-erythrose 4-phosphate and phosphoenolpyruvate
Step 3 of 7: 3-dehydroquinate dehydratase, gene aroQ (Smal_3646), UniProt B4SKN8, EC 4.2.1.10
  3-dehydroquinate = 3-dehydroshikimate + H2O [RHEA:21096]
  Function: Catalyzes a trans-dehydration via an enolate intermediate.
  Evidence for the pathway: by sequence model
Step 4 of 7: Shikimate dehydrogenase (NADP(+)), gene aroE (Smal_3856), UniProt B4SMU6, EC 1.1.1.25
  shikimate + NADP(+) = 3-dehydroshikimate + NADPH + H(+) [RHEA:17737]
  Function: Involved in the biosynthesis of the chorismate, which leads to the biosynthesis of aromatic amino acids. Catalyzes the reversible NADPH linked reduction of 3-dehydroshikimate (DHSA) to yield shikimate (SA).
  Evidence for the pathway: by sequence model
Step 5 of 7: Shikimate kinase, gene aroK (Smal_3036), UniProt B4SSA3, EC 2.7.1.71
  shikimate + ATP = 3-phosphoshikimate + ADP + H(+) [RHEA:13121]
  Cofactors: Mg(2+)
  Location: Cytoplasm
  Evidence for the pathway: by sequence model
Step 7 of 7: Chorismate synthase, gene aroC (Smal_2856), UniProt B4SQW1, EC 4.2.3.5
  5-O-(1-carboxyvinyl)-3-phosphoshikimate = chorismate + phosphate [RHEA:21020]
  Cofactors: FMNH2
  Function: Catalyzes the anti-1,4-elimination of the C-3 phosphate and the C-6 proR hydrogen from 5-enolpyruvylshikimate-3-phosphate (EPSP) to yield chorismate, which is the branch point compound that serves as the starting substrate for the three terminal pathways of aromatic amino acid biosynthesis. This reaction introduces a second double bond into the aromatic ring system.
  Evidence for the pathway: by sequence model
